Osmoregulated periplasmic glucan (OPG) biosynthesis in Salmonella dublin (strain CT_02021853)

Class: Glycan metabolism

Member: Phosphoglycerol transferase I, gene mdoB (SeD_A4955), UniProt B5FTA1, EC 2.7.8.20
  a phosphatidylglycerol + a membrane-derived-oligosaccharide D-glucose = a 1,2-diacyl-sn-glycerol + a membrane-derived-oligosaccharide 6-(glycerophospho)-D-glucose.
  Location: Cell inner membrane; Multi-pass membrane protein
  Function: Transfers a phosphoglycerol residue from phosphatidylglycerol to the membrane-bound nascent glucan backbones.
  Evidence for the pathway: by sequence model
Member: Glucans biosynthesis protein C, gene mdoC (SeD_A2224), UniProt B5FL16, EC 2.1.-.-
  Location: Cell membrane; Multi-pass membrane protein
  Function: Necessary for the succinyl substitution of periplasmic glucans. Could catalyze the transfer of succinyl residues from the cytoplasmic side of the membrane to the nascent glucan backbones on the periplasmic side of the membrane.
  Evidence for the pathway: by sequence model
